rebamipide
Mus musculus, Comparative Toxicogenomics Database, MeSH C052785

Interactions in context:
- rebamipide inhibits the reaction [Indomethacin results in increased expression of ICAM1 protein] (PMID 16184426)
- rebamipide inhibits the reaction [Indomethacin results in increased activity of MPO protein] (PMID 16184426)
